Category: Adenosine deaminase family
Organism: Homo sapiens
Source: HGNC, mainclass

Members (6):
ADA, ADA2, AMPD1, AMPD2, AMPD3, MAPDA